Pathway figure: Mechanisms and Therapeutic Implications of PI3K Signaling in Airway Inflammation and Remodeling in Asthma
Paper: The Mechanisms and Therapeutic Implications of PI3K Signaling in Airway Inflammation and Remodeling in Asthma. Bangguo Song, et al. Biologics. 2025;19(NA). PMC11895685, F1
Automatic matches of the figure's words to Homo sapiens gene names (unchecked): TNF, IL4, IL13, IL2, IL5, TSLP, IL33, IL9

Caption: The mechanism of PI3K signaling pathway in asthma airway inflammation and airway remodeling
